Curated chemical-gene interactions, Comparative Toxicogenomics Database
Organism: Mus musculus

Interactions in context:
- the compound inhibits the reaction [lenvatinib results in increased cleavage of PARP1 protein] (PMID 38754640)
- the compound inhibits the reaction [lenvatinib results in increased expression of TNFSF10 protein] (PMID 38754640)

Effects on cell and tissue processes:
- the compound promotes the reaction [lenvatinib results in decreased cell population proliferation], in Hep G2 Cells (PMID 38754640)
- the compound promotes the reaction [lenvatinib results in decreased cell population proliferation], in Thyroid Gland, Cell Line, Tumor (PMID 38754640)
- the compound inhibits the reaction [lenvatinib results in decreased cellular metabolic process], in Hepatocytes, Cells, Cultured (PMID 38754640)
- the compound promotes the reaction [lenvatinib results in decreased cellular metabolic process], in Hep G2 Cells (PMID 38754640)
- the compound promotes the reaction [lenvatinib results in decreased cellular metabolic process], in Thyroid Gland, Cell Line, Tumor (PMID 38754640)
- the compound inhibits the reaction [TGFBI protein results in increased leukocyte migration], in Peritoneal Cavity (PMID 29042256)
- the compound inhibits the reaction [Polyphosphates results in increased leukocyte migration involved in inflammatory response], in Peritoneal Cavity (PMID 27458080)
- the compound inhibits the reaction [Polyphosphates affects regulation of vascular permeability], in Blood Vessels (PMID 27458080)

Compound: dabrafenib (MeSH C561627)
